Organism: Beutenbergia cavernae (strain ATCC BAA-8 / DSM 12333 / CCUG 43141 / JCM 11478 / NBRC 16432 / NCIMB 13614 / HKI 0122)

Member: Elongation factor P, gene efp (Bcav_2031), UniProt C5C680
  Location: Cytoplasm
  Function: Involved in peptide bond synthesis. Stimulates efficient translation and peptide-bond synthesis on native or reconstituted 70S ribosomes in vitro. Probably functions indirectly by altering the affinity of the ribosome for aminoacyl-tRNA, thus increasing their reactivity as acceptors for peptidyl transferase.
  Evidence for the pathway: by sequence model

Pathway: polypeptide chain elongation (protein biosynthesis) in Beutenbergia cavernae (strain ATCC BAA-8 / DSM 12333 / CCUG 43141 / JCM 11478 / NBRC 16432 / NCIMB 13614 / HKI 0122).
